# adenosyl-fluoride synthase
KEGG ortholog K09134
Symbol: flA
EC: 2.5.1.63

Functional classification
- KEGG Orthology (KO) > Not Included in Pathway or Brite > Unclassified: metabolism > Enzymes with EC numbers
- Enzymes > 2. Transferases > 2.5  Transferring alkyl or aryl groups, other than methyl groups > 2.5.1  Transferring alkyl or aryl groups, other than methyl groups (only sub-subclass identified to date) > 2.5.1.63  adenosyl-fluoride synthase

Cross-references
- COG: COG1912
- GO: 0033846

References
- Dong C et al. Crystal structure and mechanism of a bacterial fluorinating enzyme. Nature 427:561-5 (2004) doi:10.1038/nature02280
